Curated chemical-gene interactions, Comparative Toxicogenomics Database
Organism: Mus musculus

The compound results in increased phosphorylation of protein:
- Atf2, Bcl2, Jun (PMID 17786558)

The compound affects the expression of mRNA:
- MIR1, Mir133b (PMID 22319554)

The compound results in increased expression of protein:
- Bcl2 (PMID 17786558)

The compound results in increased cleavage of protein:
- Casp9 (PMID 17786558)

The compound results in increased expression of:
- Insl6 (PMID 20807758)

The compound affects the expression of protein:
- Yy1 (PMID 22319554)

Interactions in context:
- pimagedine inhibits the reaction [the compound results in increased phosphorylation of BCL2 protein] (PMID 17786558)
- pyrazolanthrone inhibits the reaction [the compound results in increased phosphorylation of BCL2 protein] (PMID 17786558)
- pimagedine inhibits the reaction [the compound results in increased cleavage of CASP9 protein] (PMID 17786558)
- pyrazolanthrone inhibits the reaction [the compound results in increased cleavage of CASP9 protein] (PMID 17786558)
- YY1 protein affects the reaction [the compound affects the expression of MIR1 mRNA] (PMID 22319554)
- YY1 protein affects the reaction [the compound affects the expression of MIR133B mRNA] (PMID 22319554)

Effects on cell and tissue processes:
- the compound results in increased apoptotic process, in Muscle, Skeletal, Muscle Cells (PMID 17786558)
- pimagedine inhibits the reaction [the compound results in increased apoptotic process], in Muscle, Skeletal, Muscle Cells (PMID 17786558)
- pyrazolanthrone inhibits the reaction [the compound results in increased apoptotic process], in Muscle, Skeletal, Muscle Cells (PMID 17786558)
- the compound results in increased MAPK cascade, in Muscle, Skeletal, Muscle Cells (PMID 17786558)

Compound: Cardiotoxins (MeSH D054715)
